Pathway: L-homocysteine biosynthesis
Organism: Xenopus laevis (African clawed frog)

Class: Amino-acid biosynthesis

Sub-pathway: L-homocysteine from S-adenosyl-L-homocysteine
Step 1 of 1: Adenosylhomocysteinase A, gene ahcy-a, UniProt P51893, EC 3.13.2.1
  S-adenosyl-L-homocysteine + H2O => L-homocysteine + adenosine [RHEA:21708]
  Cofactors: NAD(+)
  Location: Cytoplasm
Step 1 of 1: Adenosylhomocysteinase B, gene ahcy-b, UniProt O93477, EC 3.13.2.1
  S-adenosyl-L-homocysteine + H2O => L-homocysteine + adenosine [RHEA:21708]
  Cofactors: NAD(+)
  Location: Cytoplasm
